Reaction: 4-Carboxy-2-oxo-3-hexenedioate <-> 4-Carboxy-2-hydroxyhexa-2,4-dienedioate (SABIO-RK)